Pathway figure: Melleolide I biosynthesis pathway
Paper: Isolation of a gene cluster from Armillaria gallica for the synthesis of armillyl orsellinate–type sesquiterpenoids. Benedikt Engels, et al. Appl Microbiol Biotechnol. 2021;105(1):211-224. PMC7778616, F2
Possible Homo sapiens genes, matched automatically to the figure's text: ZMPSTE24

Caption: The melleolide I biosynthesis pathway. The pathway begins with the cyclization of farnesyl diphosphate to 6-protoilludene (Engels et al. ) and then oxygenation catalyzed by cytochrome P450 monooxygenases. The final step is the attachment of an orsellinic acid, produced, and transferred by the polyketide synthase ArmB (Lackner et al. ). Subsequent chlorination of the side chain is carried out by halogenases ArmH1–ArmH5 (Wick et al. ). In contrast to the main metabolite melleolide I, the structures of armillyl orsellinate and armillane (Bohnert et al. ) differ in the presence/absence or position of the double bond in the six-ring system and the number and position of hydroxyl groups
